Pathway figure: Two different pathways could bypass DNA damage causing stalled replication forks
Paper: The RAD5-dependent Postreplication Repair Pathway is Important to Suppress Gross Chromosomal Rearrangements. Kyungjae Myung, et al. J Natl Cancer Inst Monogr. ;(39):12-15. PMC3500781, F1
Automatic matches of the figure's words to Homo sapiens gene names (unchecked): RAD18, PCNA, REV1, SRS2

Caption: Two different pathways could bypass DNA damage causing stalled replication forks. A) Translesion synthesis (TLS) pathway regulated by proliferating cell nuclear antigen (PCNA) monoubiquitination uses specific a TLS polymerase to bypass DNA damage. B) A template-switching (TS) pathway regulated by PCNA polyubiquitination bypasses DNA damage in the error-free mode. The exact molecular mechanism for the TS pathway is not clearly understood yet. The small triangle on the DNA represents DNA damage. C) The TLS and TS pathways share many proteins and PCNA is located at the center of both pathways to direct which pathway will be chosen to bypass DNA damage. E2 and E3 represent E2 ubiquitin-conjugating enzyme and E3 ubiquitin ligase, respectively. PolyUb, monoUb, and sumo stand for polyubiquitination, monoubiquitination, and sumoylation, respectively.
